AKR1C1-3 are involved in a pathway with 44 unique interactors
AKR1C1-3, notably AKR1C3, are distinct biomarkers for liver cancer diagnosis and prognosis: Database mining in malignancies. Shou-Feng Zhao, et al. Oncol Lett. 2019 Nov;18(5):4515-4522. PMC6781771, Figure 5

AKR1C1-3 are involved in a pathway with 44 unique interactors. Data were obtained from the Gene Expression Profiling Interactive Analysis database (http://gepia.cancer-pku.cn/), analyzed using the Search Tool for the Retrieval of Interacting Genes database (http://string-db.org/) and visualized using Cytoscape software. AKR1C1-3, aldo-keto reductase type 1C1-3.

Possible Homo sapiens genes, matched automatically to the figure's text: WNT5A, FTL, SOST, TFRC, TSKU, SLC7A11, ABCC5, OSGIN1, PRDX1, ABCB6, CREG1, SRXN1, GCLC, TKT, ABCC1, ME1, PTGR1, GCLM, TXNRD1, GSR, G6PD, TP63, AKR1C2, MGST1, GPX2, AKR1C1, AKR1C3, GPI, AKR1B10, CBR3, PGD, ALDH3A1, TXN, UGT1A6, ADH5, UGDH, CBR1, TALDO1, UGT1A7, ABCC2, ADH7, CES1, ALDH1A1
